Pseudomonas aeruginosa promoted microbial fuel cells for cytidine acid production wastewater treatment
Pseudomonas aeruginosa promoted microbial fuel cells for cytidine acid production wastewater treatment. Xiafei Yin, et al. Sci Rep. 2025;15(NA). PMC11894049, F9

Metabolic pathway of pyrimidine metabolism, arginine and proline metabolism, Taurine and hypotaurine metabolism during degradation
